# Metal resistance protein YCF1 (YCF1, YDR135C, UniProt P39109); also called Yeast cadmium factor 1

Organism: Saccharomyces cerevisiae S288C
EC: 7.2.2.2, 7.6.2.3
Location: Vacuole membrane; Multi-pass membrane protein
General function: Defense mechanisms
Specific function: Cooperates for the ATP-dependent vacuolar transport of bilirubin and glutathione conjugates

## Reactions
Adenosine triphosphate + Glutathione + water => phosphate + Glutathione + hydron + ADP

## Gene Ontology
Component: cell part; membrane part; intrinsic to membrane; integral to membrane
Function: hydrolase activity; active transmembrane transporter activity; primary active transmembrane transporter activity; P-P-bond-hydrolysis-driven transmembrane transporter activity; binding; ATPase activity, coupled to transmembrane movement of substances; hydrolase activity, acting on acid anhydrides; hydrolase activity, acting on acid anhydrides, in phosphorus-containing anhydrides; pyrophosphatase activity; nucleoside-triphosphatase activity; ATPase activity; nucleoside binding; catalytic activity; purine nucleoside binding; transporter activity; adenyl nucleotide binding; transmembrane transporter activity; adenyl ribonucleotide binding; nucleotide binding; ATP binding
Process: transmembrane transport; establishment of localization; transport

## References
PMID 7521334, PMID 9169867, PMID 8626454, PMID 10790694, PMID 14562106, PMID 12872131, PMID 15665377, PMID 16847258, PMID 17330950, PMID 17287358, PMID 17563356, PMID 18407956